Inner membrane transport protein YhaO (yhaO, b3110, UniProt P42628)

Organism: Escherichia coli K-12 MG1655
General function: transport

Gene Ontology
Function: integral component of membrane; plasma membrane; transport